Gene cluster studied by experiment.
Organism: Streptococcus pneumoniae
Genome: NC_003098.1, 285103-298853
Loci: SPR_RS01490_SPR_RS01555 (spr0286-spr0297)
Evidence: rapid plate method growth assay, gene deletion mutant and growth assay, RT-PCR, enzyme activity assay
PMID: 22311922

Genes in order:

spr0286, 1-3237 (+): CAZyme, CBM70 + PL8_1
spr0287 (kdgA), 4381-5010 (-): keto-hydroxyglutarate-aldolase/keto-deoxy- phosphogluconate aldolase
spr0288, 5020-6021 (-): signal transduction protein, PfkB
spr0289, 6052-6693 (-): hypothetical protein
spr0290 (gno), 6712-7527 (-): gluconate 5-dehydrogenase
spr0291, 7798-8232 (+): transporter, TC 4.A.6.1.14
spr0292, 8244-9434 (+): CAZyme, GH88
spr0293, 9445-9936 (+): transporter, TC 4.A.6.1.14
spr0294, 9951-10730 (+): transporter, TC 4.A.6.1.14
spr0295, 10717-11535 (+): transporter, TC 4.A.6.1.14
spr0296, 11535-11828 (+): preprotein translocase, YajC subunit
spr0297, 11850-13751 (+): CAZyme, PL12_1
spr0298, 13745-13751 (+): transcription factor, LacI,DBD-SUPERFAMILY + 0036955

This is glycosaminoglycan degradation locus of Streptococcus pneumoniae (PUL0018).